Text mining of the figure suggests these Homo sapiens genes: CAMK2G, HSPG2, PLCE1, PLCZ1, PLCB1, PLCB2, PLCB3, PLCB4, PLCD1, PLCD3, PLCD4, PLCG1, PLCG2, CREB1, CREB3, CREB5, CREB3L1, CREB3L2, CREB3L3, CREB3L4, CREM, ATF1, ATF2, CCL2, NFKB1, MAPK1, MAPK3, MAPK11, MAPK12, MAPK13, MAPK14, MAPK8, MAPK9, MAPK10, STAT3, EPHB2, AKT1, AKT2, AKT3, CAPG, CD46, CCR2

Caption: Mechanism of MSC action in ganglion cells: MSC exosomes activate the downstream binding protein (CREB) pathway through the calcium channel-activated CAMKII pathway, which promotes the activation of related proteins to reduce retinal ischemia and ameliorate retinal thinning and neovascularization; MSC-exos can ameliorate retinal damage by inhibiting MCP-1 expression through activation of the NF-ĸB signaling pathway
Paper: Therapeutic potential of mesenchymal stem cells in ocular degenerative disorders. Yi Xiang, et al. J Transl Med. 2026;24(NA). PMC13041465, F4
Pathway figure: Therapeutic potential of mesenchymal stem cells in ocular degenerative disorders
